Automatic matches of the figure's words to Homo sapiens gene names (unchecked): CASP3, CASP8, TNFRSF1A, NFKB1, CTSA, CTSB, CTSC, CTSD, CTSE, CTSF, CTSG, CTSH, CTSK, CTSL, CTSO, CTSS, CTSV, CTSW, CTSZ, IL1B, ATP8A2, ETS1, ETS2, STS, PYCARD

Caption: Alarmins and regulated-cell-death pathways modulate the release of DAMPs from airway macrophages (AMs). (A) Alarmins are a class of danger signals that are actively secreted from cells before they die, and some can precondition AMs to boost intracellular concentrations of biologically active DAMPs available for efficient release. Exposure to pathogenic particles or pathogens can induce LMP, which can induce activation of the inflammasome and oxidative stress (solid green arrows). Reactive oxygen species (ROS) boost inflammasome activation, and the rapid release of TNFα from AMs, and promote formation of dsHMGB1 (immunostimulatory disulfide form of high-mobility group box 1) (solid orange arrows). TNFα binds to membrane-associated TNFR1, leading to the activation of NF-κB (solid red arrows), a transcription factor that induces expression of full-length IL-1 family cytokine precursors, which are retained in the cytosol or cleaved into their mature forms by active CASP1. In stressed cells, TNFR1 is internalized and activates CASP8 and CASP3 (solid black arrow). CASP3 initiates the apoptotic program (solid purple arrow), leading to fragmentation of nuclear chromatin into nucleosomes, disruption of the nuclear membrane, and alterations in mitochondrial function and permeability. (B) Small DAMPs (micro-DAMPs) are easily released by AMs after pore insertion in the plasma membrane induced by secondary necrosis, pyroptosis, or necroptosis (programmed necrosis). In the absence of additional mechanical stressors, AMs are able resist lysis and efficient release of larger DAMPs via this pathway alone (solid cell boundary). (C) LMP can induce parallel induction of programmed necrosis culminating in pore insertion (cylinder with black arrow) and lysosome-dependent cell death that can induce osmotic lysis of AMs and the release of larger, more immunogenic DAMPs (macro-DAMPs). Cathepsins released into the cytosol from leaky lysosomes activate cytosolic calpains (solid black arrows) to break down the cytoskeleton. This further destabilizes the plasma membrane in AMs and allows pore insertion to result in rupture of the plasma membrane (dashed cell boundary) and efficient release of both micro- and macro-DAMPs (solid black arrows). ASC = apoptosis-associated speck-like protein containing CARD; ET = extracellular trap; mtDNA = mitochondrial DNA.
Paper: Pulmonary Macrophage Cell Death in Lung Health and Disease. Abigail M. Shotland, et al. Am J Respir Cell Mol Biol. 2021 May;64(5):547-556. PMC8086041, F2
Pathway figure: Pulmonary Macrophage Cell Death in Lung Health and Disease
